Inhibition of the mitochondrial complex I of nigro-striatal neurons leads to parkinsonian motor deficits (part 2 of 3)
KE4 => KE5 Degeneration of DA neurons of the nigrostriatal pathway leads to neuroinflammation | MODERATE | Rationale: The fact that neuronal injury/death can trigger neuroinflammation is supported by evidence in human and experimental models. The evidence that neuroinflammation triggered by neuronal damage can cause neuronal death (vicious circle), is mostly indirect (blockade of any feature of neuroinflammation) or by analogy (Hirsch and Hunot, 2009; Tansey and Goldberg, 2009; Griffin et al., 1998; McGeer and Mc Geer, 1998; Blasko et al., 2004; Cacquevel et al., 2004; Rubio-Perez and Morillas-Ruiz, 2012; Thundyil and Lim, 2014; Barbeito et al., 2010). Neuroinflammation is observed in idiopathic and in genetic human PD as well as in complex I inhibitor exposed humans, non-human primates, and rodent. Components of damaged neurons lead to glial cells activation via Toll-like receptors. Several chemokines and chemokine receptors (fraktalkine, CD200) control the neuron-microglia interactions. Neuroinflammation in response to damaged neurons is not confined to PD, but is common to several neurodegenerative diseases
KE5 => KE4 Neuroinflammation leads to degeneration of DA neurons of the nigrostriatal pathway | MODERATE | Rationale: The fact that reactive glial cells (microglia and astrocytes) may kill neurons is well accepted. The mechanisms underlying this effect may include the release of cytotoxic signals (e.g. cytokines) or production of ROS and RNS (Chao et al., 1995 ; Brown and Bal-Price, 2003 ; Kraft and Harry, 2011 ; Taetzsch and Block, 2013). However, the responsible mediators differ from model to model. In humans or non-human primates, an inflammatory activation of glial cells is observed years after exposure to complex I inhibitors. Activated microglia and astrocytes form pro-inflammatory cytokines and free radical species, mostly responsible for neuronal damage. Glial reactivity promotes an impairment of blood brain barrier integrity, allowing an infiltration of peripheral leukocytes that exacerbate the neuroinflammatory process and contribute to neurodegeneration.The debris of degenerating neurons causes neuroinflammation, which in turn can trigger neurodegeneration, thus leading to a self-perpetuating vicious cycle.
KE4 => AO Degeneration of DA neurons of the nigrostriatal pathway leads to parkinsonian motor symptoms | STRONG | Rationale: The mechanistic understanding of the regulatory role of striatal DA in the extrapyramidal motor control system is well established. The loss of DA in the striatum is characteristic of all aetiologies of PD and is not observed in other neurodegenerative diseases (Bernheimer et al. 1973; Reynolds et al. 1986). Characteristic motor symptoms such as bradykinesia, tremor, or rigidity are manifested when more than 80 % of striatal DA is depleted as a consequence of SNpc DA neuronal degeneration (Koller et al. 1992).
Empirical support.
Empirical support is strong. Many studies show evidence for the KERs by showing temporal concordance and dose concordance when using different stressors.
3 Empirical support for KERs | Defining Question Does the empirical evidence support that a change in the KEup leads to an appropriate change in the KE down? Does KEup occur at lower doses and earlier time points than KE down and is the incidence of KEup higher than that for KE down? Are inconsistencies in empirical support cross taxa, species and stressors that don’t align with expected pattern of hypothesized AOP? | High (Strong) | Moderate | Low(Weak)
| | Multiple studies showing dependent change in both exposure to a wide range of specific stressors (extensive evidence for temporal, dose-response and incidence concordance) and no or few critical data gaps or conflicting data. | Demonstrated dependent change in both events following exposure to a small number of specific stressors and some evidence inconsistent with expected pattern that can be explained by factors such as experimental design, technical considerations, differences among laboratories, etc. | Limited or no studies reporting dependent change in both events following exposure to a specific stressor (ie endpoints never measured in the same study or not at all); and/or significant inconsistencies in empirical support across taxa and species that don’t align with expected pattern for hypothesized AOP
MIE => KE1 Binding of inhibitor to NADH-ubiquinone oxidoreductase leads to partial or total inhibition of complex I | STRONG | Rationale: The inhibition of complex I is well documented in a variety of studies using isolated mitochondria or cells as well as in in vivo experiments and in human post mortem PD brains. In many experiments using different inhibitors ie rotenone and MPTP, the observed relationship between the two events was temporal, response and dose concordant (Betarbet et al., 2000 and 2006, Okun et al., 1999, Koopman et al., 2007, Choi et al., 2008, Grivennikova et al., 1997, Barrientos and Moraes 1999).
KE1 => KE2 Inhibition of complex I leads to mitochondrial dysfunction | STRONG | Rationale: There is a large amount of studies showing that the inhibition of CI inhibition results in mitochondrial dysfunctions in a response and dose dependent manner (Barriento and Moraes, 1999).
KE2 => KE3 Mitochondrial dysfunction results in impaired proteostasis | STRONG | Rationale: Based on the existing in vitro and in vivo data it is suggested that mitochondrial dysfunction impairs protein homeostasis (impairment of the UPS and ALP system) through oxidative and nitrosative stress resulting in accumulation of misfolded proteins (including α-synuclein), disruption of microtubule assembly and damaged intracellular transport of proteins and cell organelles. A number of studies performed with chemical stressors showed evidence of temporal, response and dose concordance (Chou et al. 2010; Betarbet et al. 2000 and 2006; Fornai et al. 2005).
KE2 => KE4 Mitochondrial dysfunction directly leads to degeneration of DA neurons of nigrostriatal pathway | STRONG | Rationale: Multiple in vitro studies indicate dose and response-response concordance. As most of the studies were conducted in vitro, the temporal concordance is difficult to establish; however, can be expected based on the well know temporal sequence of the two KEs. (Park et al., 2014; Choi et al., 2014; Marella et al., 2008; Du et al. 2010; Hajieva et al., 2009; Sherer et al., 2003; Sherer et al., 2007; Wen et al. 2011; Swedlow et al., 1996; Jana et al., 2011; Jha et al., 2000; Chinta et al., 2006)
KE3 => KE4a Impaired proteostasis leads to degeneration of DA neurons of the nigrostriatal pathway | STRONG | Rationale: The empirical support linking impaired proteostasis with degeneration of DA neurons of the nigrostriatal pathway is strong and comes from in-vivo and in-vitro studies performed with different stressor (i.e. Rotenone, MPTP or proteasome inhibitors) and post-mortem human evidences in PD patients supporting a causative link between the two key events. Temporal, effect and dose concordance was established in a number of experiments (Fornai et al. 2005; Fornai et al. 2003; Betabret et al. 2000 and 2006).
KE4a => KE5 Degeneration of DA neurons of nigrostriatal pathway leads to neuroinflammation | MODERATE | Rationale: multiple in vivo and in vitro experiments support the link between degeneration of DA neurons in the nigrostriatal pathway and neuroinflammation. The observation of concomitant presence of reactive microglial and astrocytic cells and degenerated/degenerating DA neurons is also reported in many studies with a good temporal and response concordance. ATP and other damage associated molecular patterns (DAMPs), released from degenerating cells, stimulate P2Y receptors on microglia, leading to their activation. Experimental injection of DAMPs, fraktalkine, or neuromelanin, released by degenerating DA neurons evokes neuroinflammation. Neutralization of DAMPs (e.g. antibodies against HMGB1 or CX3CR1) decreases MPTP-induced neuroinflammation. Toll-like receptor 4 deficient mice display a reduced neuroinflammatory response upon MPTP treatment. Inhibition of RAGE, which is upregulated in striatum upon rotenone exposure, suppresses NF-kB activation and downstream inflammatory markers.
KE5 => KE4b Neuroinflammation leads to degeneration of DA neurons of nigrostriatal pathway. | MODERATE | Rationale: multiple in vivo and in vitro experiments support the link between neuroinflammation and degeneration of DA neurons in the nigrostriatal pathway. The observation of concomitant presence of reactive microglial and astrocytic cells and degenerated/degenerating DA neurons is also reported in many studies with a good temporal and response concordance. Neuroinflammation has been implicated in dopaminergic neuronal cell death in PD patients (Vivekanantham et al., 2014). LPS injection into the CNS, or applied systemically, evokes glial inflammation and a preferential degeneration of DA neurons. In mouse models with a knockout of either IL-1b, IFN-g, or TNF-a receptors 1 and 2, LPS no longer evokes neuroinflammation and DA neurodegeneration. Experimental interference with CD4+ T cell activation protects from DA neurodegeneration. Transfer of immunosuppressive regulatory T cells protect from DA neurodegeneration. Anti-inflammatory TGF-b1 signaling protects from DA neurodegeneration. Clinical trials indicate a protective influence on DA neuron survival by the antibiotic minocycline blocking microglial reactivity, in association with rasagiline (prevents DA degeneration), and coenzyme Q10/creatine (restoration of cellular ATP).
KE4b => AO Degeneration of DA neurons of nigrostriatal pathway leads to parkinsonian motor symptoms | STRONG | Rationale: The experimental support linking the degeneration of DA neurons of nigrostriatal pathways with the manifestation of motor symptoms of PD comes from human in vivo observations as well as from monkey, mice and rat in vivo models exposed to an experimental toxin i.e. rotenone and MPTP. Observations in human allow defining correlation between the levels of striatal DA with the onset of motor dysfunction (Lloyd et al. 1975; Hornykiewicz et al. 1986; Bernheimer et al. 1973). Temporal, effect and dose concordance comes from studies performed in multiple animal species following administration of rotenone and MPTP (Bezard et al. 2001; Cannon et al. 2009; Petroske et al. 2001; Alvarez-Fischer et al. 2008; Blesa et al. 2012; Lloyd et a. 1975).
Uncertainties and Inconsistencies.
- The strength of this AOP is mainly based on MPP+ and rotenone and only limited information on whether other mitochondrial complex I inhibitors also perturb the KEs (specifically degeneration of DA neurons in the SNpc) or produce a similar AO.
- Conflicting data exists (Choi et al. 2008) showing that mitochondrial complex I inhibition is not required for DA neuron death induced by rotenone, MPTP/MPP+, or paraquat, challenging the current AOP. The cited research article shows that abolishment of complex I’s activity by inactivation of a gene that codes for a subunit of complex I does not impact the survival of DA neurons in culture. The actions of rotenone, MPTP/MMP+ are independent of complex I. Since some complex I inhibitors also target other complexes, it is possible that impairment of other respiratory complexes may be involved. It was noted that this paper used the approach of genetically deleting an essential chaperone in complex I assembly, and the authors found that absence of complex I activity in this model did not affect the toxicity of rotenone and MPP+. However, the findings have never been confirmed/ continued, neither in the originating laboratory, nor by others. Second, the work did not consider the possibility that some functions of complex I were not affected by the absence of the chaperone (e.g. reverse electron transfer from complex II and III), and that rotenone and MPTP/MPP+ may well cause toxicity by interfering with such residual function (e.g. by favoring channeling of electrons to molecular oxygen). In light of this situation, the publication of Choi et al (2008) should be considered weak in the overall weight of evidence and therefore considered a minor inconsistency.
- There is no strict linear relationship between inhibitor binding and reduced mitochondrial function. Low doses of rotenone that inhibit CI activity partially do not alter mitochondrial oxygen consumption. Therefore, bioenergetics defect cannot account alone for rotenone-induced neurodegeneration. Instead, under such conditions, rotenone neurotoxicity may result from oxidative stress (Betarbet et al., 2000). Few studies used human brain cells/human brain mitochondria. Therefore, full quantitative data for humans are not available.
- It is molecularly unclear how rotenone binding alter CI function, switching it to ROS production. It is still unclear whether the site of superoxide production in CI inhibited mitochondria is complex I itself or not (Singer and Ramsay, 1994).
- Some studies suggest that rotenone and MPTP/MPP+ may have effects other than CI inhibition, e.g. MPTP and rotenone can induce microtubule disruption (Feng, 2006; Ren et al., 2005; Cappelletti et al., 1999; Cappelletti et al., 2001, Brinkley et al., 1974; Aguilar et al., 2015).
- There are additional feedback possible between KEs, e.g. ROS production from KE2 may damage CI, this leads to enhancement of KE1.
- Some KEs e.g. KE 2, 3, 5 pool molecular processes that may need to be evaluated individually at a later stage.
- The exact molecular link from mitochondrial dysfunction to disturbed proteostasis is still unclear (Malkus et al., 2009; Zaltieri et al., 2015).
- The role of ATP depletion vs. other features of mitochondrial dysfunction is not clear.
- The role of a α-synuclein in neuronal degeneration is still unclear as well as the mechanisms leading to its aggregation.
- It is not clear under which conditions KE3 and KE5 become modulatory factors, and when they are essential. MPTP/MPP+ can induce damage to nigrostriatal neurons without formation of Lewy bodies (Dauer 2003; Forno 1986, 1993). Similarly, discontinuous administration of rotenone, even at high doses, damages the basal ganglia but produce no inclusions (Heikkila et al., 1985; Ferrante et al., 1997, Lapontine 2004). To reproduce the formation of neuronal inclusions, continuous sc infusion of MPTP/MPP+ or rotenone is necessary. Acute intoxication with rotenone seems to spare dopaminergic neurons (Dauer et al., 2003, Ferrante 1997). In addition, in rats chronically infused with rotenone showed a reduction in striatal DARPP-32-positive (dopamine- and cyclic-AMP-regulated phosphoprotein of molecular weight 32,000), cholinergic and NADPH diaphorase-positive neurons (Hoglinger 2003) or in other brain regions. These results would suggest that Rotenone can induce a more widespread neurotoxicity (Aguilar 2015) or the model is not reproducible in all laboratories.
- Inconsistent effects of MPTP/MPP+ on autophagy (up or down regulation) are reported (Drolet et al., 2004: Dauer et al., 2002). There is conflicting literature on whether increased autophagy would be protective or enhances damage. Similarly, a conflicting literature exists on extent of inhibition or activation of different protein degradation system in PD and a clear threshold of onset is unknown (Malkus et al., 2009; Fornai et al., 2005).
- The selective vulnerability of the SNpc dopaminergic pathway does not have a molecular explanation.
-
In some instances, the differential vulnerability of various brain regions towards a generalized complex I inhibition found non-dopaminergic lesions, particularly in the striatum, in all animals with nigral lesion, as seen in atypical parkinsonism but not in idiopathic Parkinson's disease (Hoglinger et al., 2003)
- Priority of the pattern leading to cell death could depend on concentration, time of exposure and species sensitivity; these factors have to be taken into consideration for the interpretation of the study’s result and extrapolation of potential low-dose chronic effect as this AOP refers to long-time exposure.
- The model of striatal DA loss and its influence on motor output ganglia does not allow to explain specific motor abnormalities observed in PD (e.g. resting tremor vs bradykinesia) (Obeso et al., 2000). Other neurotransmitters (Ach) may play additional roles. Transfer to animal models of PD symptoms is also representing an uncertainties.
- There are some reports indicating that in subacute rotenone or MPTP models (non-human primates), a significant, sometimes complete, recovery of motor deficits can be observed after termination of toxicant treatment. The role of neuronal plasticity in intoxication recovery and resilience is unclear.
- This AOP is a linear sequence of KEs. However, mitochondrial dysfunction (and oxidative stress) and impaired proteostasis are influencing each other and this is considered an uncertainties (Malkus et al., 2009).
- Revision of AOP3 (Project: NP/EFSA/PREV/2024/02):
Concentration-response data for the prototypical stressors deguelin, fenpyroximate, pyrimidifen, rotenone and tebufenpyrad has been derived from Alimohammadi et al. 2023 Delp et al. 2019, 2021, van der Stel-OECD 2020, van der Stel et al. 2020 (Fig. 1). Data points were extracted manually from graphs using PlotDigitizer (v3.0.0). The curve fits were generated using the L.4 function from the drc package in R and organised across KEs to facilitate the analysis of the concordance of the concentration-response relationship. The different KEs have been measured in vitro.
Figure 1: Concentration-response data for the prototypical stressors deguelin, fenpyroximate, pyrimidifen, rotenone and tebufenpyrad across eight endpoints. All experiments were performed using cells cultured in glucose-containing medium.
Figure 2: Concentration-response data for the prototypical stressors deguelin, fenpyroximate, pyrimidifen, rotenone and tebufenpyrad across five endpoints with cells cultured in galactose-containng medium.
Deguelin affected KE 887 in both LUHMES and HepG2 cells at 10-30 nM in permeabilized cells. Oxygen consumption rate was affected at a similar concentration in intact cells (KE 177). ATP content, neurite integrity and viability were affected at ~ 10 µM when cultured in glucose containing medium (Fig 1). When using galactose-containing medium, KE 177 and KE 890 were affected at concentrations similar to KE 887 (Fig2).
Rotenone affected KE 887 in both LUHMES and HepG2 cells at 60-100 nM in permeabilized cells. Oxygen consumption rate and mitochondrial membrane potential was affected at a similar concentration in intact cells (KE 177) (Fig 1). ATP levels and cell viability was inhibited only at higher concentrations (4 – 40 µM) when using glucose-containing medium. Interestingly, neurite integrity was already damaged at 20 – 200 nM, in line with KE 887 and KE 177, suggesting the contribution of additional mechanisms other than cI inhibitors. This is in accordance with studies showing that rotenone inhibits microtubule assembly independently of a specific energy-requiring step (Brinkley et al. 1974; Marshall et al. 1978). This effect is particularly relevant because LUHMES cells are exposed at day 2 of differentiation, an early developmental stage characterised by neurite outgrowth, where microtubules dynamics play a critical role (Rieder et al. 1997, Dehmelt and Shelley)
For cells cultured in galactose-containing medium, nanomolar rotenone concentrations were sufficient to reduce ATP and viability (10-100 nM), with neurite integrity still being more sensitive.
Fenpyroximate inhibited KE 887 in HepG2 at ~ 20 nM; no concentration-response data was available for LUHMES cells. KE 177 and KE 890 were affected at 10 – 50 µM when using glucose-containing medium (Fig 1). When using galactose-containing medium, KE 177 and KE 890 were affected at concentrations similar to KE 888 (Fig 2).
Pyrimidifen inhibited KE 888 in HepG2 at ~7 nM; no concentration-response data was available for LUHMES cells. KE 177 and KE 890 were affected at 16-50 µM when using glucose-containing medium (Fig 1). In galactose-containing medium, only KE 890 was measured, with EC50s for neurite integrity and viability of 3 and 30 nM, respectively (Fig 2).
Tebufenpyrad inhibited KE 888 in LUHMES cells at 40 nM (n = 1 biological replicate) and in HepG2 at 5.5 µM. In intact LUHMES cells cultured in glucose-containing medium, oxygen consumption rate was affected at 45 nM, but mitochondrial membrane potential, ATP content and KE 890 only at 10 – 50 µM (Fig 1). In galactose-containing medium, mitochondrial membrane potential was affected at 6 nM and ATP content between 6-10 nM. EC50s for neurite integrity and viability were 10-40 and 130 – 660 nM, respectively (Fig. 2).
Overall cI inhinibitors show concordance in the concentrations response relationships across KEs
Table 2 Summary of quantitative effects of cI inhibitors
Uncertainties and inconsistencies table
Uncertainty | Impact | Reason
KE 888 measured in permeabilised cells | | Permeabilisation provides direct access for the tested compounds and substrates to the mitochondria and respiratory chain components. The physicochemical properties of the tested compound may reduce its ability to permeate the plasma membrane of intact cells, thus reducing or preventing its uptake which could affect the concentration and the time required to impact the downstream KEs.
Lack of data in galactose condition | High | In vitro cell models in general are characterized by an unphysiological reliance on glycolysis. In the presence of glucose any KE is influenced by the contribution of oxidative phosphorylation in addition to glycolisis to meet the cellular need for ATP. Thus, the KEs are influenced by the glycolisis rate. Glucose concentrations in culture medium higher than the physiological level enhances cellular resistance to mitochondrial dysfunction. Application of galactose instead of glucose in the medium allows a shift towards mitochondrial ATP generation. Even under these conditions, glycolysis significantly contributes to ATP production.
Use of HepG2 concentration response curves related to the measurement of oxygen consumption upon inhibition of cIII as a surrogate to represent inhibition of cIII in LUHMES cells, due to the lack of concentration response data for LUHMES cells | Low | It is assumed that since the exposure is acute and in permeabilized cells, the test chemical would have immediate access to the mitochondria. Other mechanisms such as transport into the cells or an indirect effect via other signaling pathways were considered negligible under these assay conditions.
Brain vs liver mitochondria | - | A study by Balmaceda et al. (2024) in isolated mitochondria provides evidence for intrinsic bioenergetic differences between brain and liver mitochondria obtained from mice, highlighting tissue-specific substrate preferences, redox states, and sensitivity to electron transport system (ETS) deficiencies. Their findings demonstrate that brain mitochondria rely more heavily on Complex I (CI) substrates and exhibit greater vulnerability to CI and Complex III (CIII) dysfunction, whereas liver mitochondria preferentially utilize Complex II (CII) substrates and show metabolic resilience (Balmaceda et al., 2024). These observations are supported by Lesner et al. (2022), who reported that CI is dispensable in liver but essential in brain tissue, and by Szibor et al. (2020), who confirmed higher ROS production in brain mitochondria under reverse electron transport (RET) conditions. Additionally, Rossignol et al. (1999, 2000) emphasized tissue-specific thresholds in oxidative phosphorylation (OXPHOS) control. By contrast, Gusdon et al. (2015) observed similar ETC enzyme activities in mitochondria from different tissues. However, they also confirmed a greater tendency for ROS production in brain mitochondria. This suggests that functional outcomes may be more dependent on systemic or regulatory factors than on the intrinsic properties of mitochondria. The differing results regarding the electron transport system may be due to the higher methodological resolution employed by Balmaceda et al. (2024), which included high-resolution respirometry and real-time coenzyme Q redox monitoring rather than bulk measurements of enzymatic activity and substrate transport. This approach permitted a more detailed and mechanistic understanding of ETS sensitivity and tissue-specific mitochondrial function. Additional factors that can contribute to tissue-specific differences are mtDNA heteroplasmy and lineage-specific transcriptional networks established during development (Burr et al. 2023).
no concentration-response data for OCR in LUHMES | High | Increase the uncertainty in the concordance concentration response relationship across the KEs
Exposure is limited in concentrations and to 24 h | High | It is possible that the effects on KE 887 and KE177 occur with higher potency or occur more rapidly than those required to observe an effect on KE890. The loss of temporal resolution may determine an excessive steepness of the dose–response curve.
Neurite outgrowth assays (NA) | Medium | Typically conducted from DoD2 to DoD3. NA tested on differentiating neurons is not representative of an adult stage. Active molecular mechanisms that are no longer present in adult or differentiated cells are involved in development. A reduction in NA area may be due to the degeneration of neurites or interference with developing pathways. In this exposure scenario, it is unclear whether the chemical would lead to a loss of neurons, or only a delay in neurite outgrowth. A loss in neurite integrity in the absence of a loss of viability was not considered sufficient to indicate activation of KE 890.
Data reporting | Medium - Low | For some assays and chemicals, only two biological replicates were performed (instead of 3), therefore results should be considered with caution (see KERs empyrical evidence). For some assay-chemical combinations it was unclear whether multiple studies repeated the same experiment, or if existing data was reprinted. If experiments were repeated and similar results obtained, this would indicate a higher confidence in the results. If results were simply re-printed, this can lead to an overestimated confidence. As the underlying raw data was not available, it was not possible to investigate further. Different assays have a different effect concentration (i.e. EC25 and EC50). Occasionally, also the same assay can have different effect levels depending on the publication, which reduces overall comparability. However, in most cases the EC25 and EC50 are within a factor of 3 of each other, thus limiting the uncertainty.
Temporal concordance across the AOP
KE887 is effective withinseconds and changes in MMP (KE177) can be detected within minutes. Time concordance could not be evaluated across KEs 177 and 890 since measurements were available at a single time point (24 h). - Not endorsed

Known modulating factors:
Modulating Factor (MF) | Influence or Outcome | KER(s) involved
| |

Quantitative considerations:
The quantitative understanding of this AOP includes a clear response-response relationship and the identification of a threshold effect. The WoE analysis clearly supports the qualitative AOP as a means to identify and characterize the potential of a chemical to induce DA neuronal loss and the AO. Importantly, both the AO and the KE4 are considered relevant regulatory endpoints for this AOP. The empirical evidence supports existence of a response-response relationship. This response-response is likely triggered by a the brain concentrations of approximately 20-30 nM and 17-47 µM of rotenone and MPTP/MPP+ respectively and both concentrations trigger approx. a 50% inhibition of mitochondrial complex I and this could be considered as a “threshold”. However, a more detailed dose-response analysis for each KE is lacking as well as it is not clear which temporal relationship exists for lower CI inhibitory effects. It is clear from the analysis of the AOP that for the identification of these AOs, the design of the in-vivo studies should be tailored as to a MIE which leads to a long-lasting perturbation of the KEs. This provides the most specific and definite context to trigger neuronal death. To observe KEs relevant for this AOP, new endpoints need to be introduced. Although a dose, response and temporal relationship is evident for most KEs, the quantitative relationship between impaired proteostasis and degeneration of DA neurons has yet to be elucidated. Moving from a qualitative AOP to quantitative AOP would need a clear understanding of effect thresholds and this is still representing a major hurdle for several KEs of this AOP.
Table 3 Summary of quantitative effects at the concentration of rotenone and MPTP triggering the AO.
Concentration | KE1 Inhibition of C I | KE2 Mitochondrial dysfunction | KE3 Impaired proteostasis | KE4 Degeneration of DA neurons of nigrostriatal pathway | AO Parkinsonian motor symptoms
Rotenone 20-30 nM rat brain concentration [1-2] | Approx. 53%[4-5] | Approx. 20-53% (decrease in respiration rate)[1-2] | Approx. 20-60% (decrease in UPS (26S) activity) [3] | Neuronal loss (50% of animal affected) [2] | Motor impairment (100% of animals with neuronal loss) [2]
MPP+ 12-47 µM rat brain concentration [4-5] | Approx. 50-75% [5] | Approx. 38% (reduction in phosphorylating respiration) [5] | Approx. 60% (decrease in UPS activity) [4] | Approx. 50% of neuronal loss [4-5] | Motor impairment [4]
[1]; Okun et al., 1999 [2]; Barrientos and Moraes 1999; [3] Borland et al., 2008 [4] Thomas et al., 2012; [5] Betarbet et al., 2000 and 2006.
Summary of the proposed Key Events in this AOP:
Chronic, low level of exposure to environmental chemicals that inhibit complex I could result in mitochondrial dysfunction and oxidative stress, triggering proteasomal dysfunction strongly implicated in parkinsonian disorders, including aggregation/modifications in α-synuclein protein and organelles trafficking. These cellular key events cause DA terminals degeneration in striatum and progressive cell death of DA neurons in SNpc, accompanied by neuroinflammation that potentiates neuronal cell death, finally leading to parkinsonian's motor symptoms. Important to notice that at each step, the effects become regionally restricted such that systemic complex I inhibition eventually results in highly selective degeneration of the nigrostriatal pathway.
- Revision of AOP3 (Project: NP/EFSA/PREV/2024/02):
A preliminary quantitative AOP has been published in Tebby et al. (2022). This qAOP was developed by modelling the KER using a set of mathematical functions, for two chemicals, rotenone and deguelin, based on data obtained in LUHMES cells.
Complex I activity was measured using in proliferating LUHMES cells. Decrease in mitochondrial respiration was and measured using an Agilent® Seahorse OCR equipment. Mitochondrial respiration and proteasomal activity were measured using the same cells at a stage of neurite growth (day 3 of differentiation). The proteasomal function of cells was assessed at 24 h after toxicant exposure by a fluorogenic substrate that increases in fluorescence when the proteasome is active (Delp et al., 2021). Neuronal degeneration was represented by neurite area which was measured at a stage of neurite growth (day 2 of differentiation). The neurite areas (which serves as indirect measurement of neuronal interconnectivity) of stained differentiating neurons, as well as cellular viability were measured simultaneously at 24 h after toxicant exposure using high content imaging.
Each KER was modelled a mathematical equation, either A) a 4-parameter log-logistic (Hill) function often used for dose-response modelling, B) a 2-parameter linear function which implies equal EC50 for the two adjacent KEs, or C) an increasing function which increases towards a horizontal asymptote, with an optional horizontal shift, implying a higher EC50 in the downstream KE. A ramification for KE3 was modelled: neurite area (KE4) was modelled as the product of two functions of mitochondrial respiration (KE2) and proteasomal activity (KE3) under the assumption that both KEs acted independently on it. The model parameters were estimated in a Bayesian statistical framework independently for rotenone and deguelin. The results are described in the open access paper https://doi.org/10.1016/j.tiv.2022.105345 and available with the model code on Zenodo 10.5281/zenodo.5549494
Figure 3: Predicted and observed KERs for rotenone for each readout (complex I activity, mitochondrial respiration, proteasomal activity, neurite area. Red line: predictions obtained with the maximum posterior vector. Grey lines: predictions obtained with 30 random parameter vectors drawn from their joint posterior distribution. Dots: observations of KEx at predicted KEx-1, colours represent replicates. (Reproduced from Tebby et al. 2022)
Figure 4: Predicted and observed dose-response relationships for rotenone for each readout (complex I activity, mitochondrial respiration, proteasomal activity, neurite area. Red line: predictions obtained with the maximum posterior parameter values. Grey lines: predictions obtained with 30 random parameter vectors drawn from their joint posterior distribution. Dots: experimental data, colours represent replicates. (Reproduced from Tebby et al. 2022)
Figure 5: Predicted and observed KERs for deguelin for each readout (complex I activity, mitochondrial respiration, proteasomal activity, neurite area. Red line: predictions obtained with the maximum posterior vector. Grey lines: predictions obtained with 30 random parameter vectors drawn from their joint posterior distribution. Dots: observations of KEx at predicted KEx-1, colours represent replicates. (Reproduced from Tebby et al. 2022)
Figure 6: Predicted and observed dose-response relationships for deguelin for each readout (complex I activity, mitochondrial respiration, proteasomal activity, neurite area. Red line: predictions obtained with the maximum posterior parameter values. Grey lines: predictions obtained with 30 random parameter vectors drawn from their joint posterior distribution. Dots: experimental data, colours represent replicates. (Reproduced from Tebby et al. 2022)
Limitations and uncertainties
This preliminary qAOP, based on a limited set of data, can be extended to include data identified in the literature and listed in section empirical evidence for cI inhibitors KER 934 and KER 908 (part of Revision of AOP3 Project: NP/EFSA/PREV/2024/02), including for other stressors.
Data used to extend quantitative understanding was collected for a set of three compounds, rotenone, deguelin and tebufenpyrad, either by digitalizing summary data (mean and standard deviation) from publications, or by collecting data from the Biostudies online database. The data from Biostudies was visually compared to published data in order to establish correspondence between the datasets. Multiple-concentration data for cI inhibition (MIE/KE887) at 30 minutes was collected by digitalising figures from Alimohammadi et al. (2023) (tebufenpyrad) and from Biostudies S-TOX1365 (https://www.ebi.ac.uk/biostudies/eu-toxrisk/studies/S-TOXR1365) which could have been published in Tebby et al. (2022) (rotenone and deguelin). Multiple concentration data for OCR mitochondrial respiration (KE177) measured at 24 hours in LUHMES cells was collected from Alimohammadi et al. (2023) (tebufenpyrad) and from Biostudies S-TOXR1315 (https://www.ebi.ac.uk/biostudies/eu-toxrisk/studies/S-TOXR1315) which could have been published in Tebby et al. (2022) and van der Stel et al. (2020) (rotenone and deguelin). Multiple concentration data for ATP content (KE177) measured at 24 hours in LUHMES cells was collected from Biostudies S-TOXR1683 (https://www.ebi.ac.uk/biostudies/eu-toxrisk/studies/S-TOXR1683) which could have been published in Delp et al. (2021) (rotenone, deguelin, tebufenpyrad). Multiple concentration data for cell viability and neurite area (KE890) measured at 24 hours in LUHMES cells was collected from Biostudies S-TOXR1203 (https://www.ebi.ac.uk/biostudies/eu-toxrisk/studies/S-TOXR1203) which could have been published in Delp et al. (2021) (rotenone, deguelin, tebufenpyrad), from Biostudies S-TOXR1279 (https://www.ebi.ac.uk/biostudies/eu-toxrisk/studies/S-TOXR1279) which could have been published in van der Stel et al. (2020) (rotenone, deguelin) and from raw data provided by the authors of Alimohammadi et al. (2023) (tebufenpyrad).
Besides the uncertainty quantified by the statistical analysis including the individual replicate data, several sources of uncertainty are not accounted for in this preliminary qAOP.
Each KE can be represented by several readouts; reassessment of the qAOP from Tebby et al. (2022) highlighted the following limitations regarding the choice of endpoints representing the KEs and regarding the KER between cI inhibition and the first KE.
Neuron degeneration may not be adequately represented by neurite area measured in differentiating LUHMES cells during a 24-hour exposure starting a day 2 of differentiation. Repeated exposure in differentiated cells should be investigated. Furthermore, the KER between decrease in mitochondrial respiration and decrease in neurite area appeared to be substance specific when considering both rotenone and tebufenpyrad. A possible explanation is that effects of rotenone on microtubules could decrease neurite area at lower exposure concentrations than expected based on tebufenpyrad data and mitochondrial respiration data (recall the previously cited reference).
Cell viability could be a relevant alternative to neurite area for representing neuron degeneration, however, the quantitative assessment revealed that the decrease in cell viability occurred at exposure concentrations at which mitochondrial respiration was already at its lowest level. Since both endpoints were measured in the same type of assay at the same timepoint, the exposure concentration levels between both endpoints are comparable. The lack of overlap between decrease of mitochondrial respiration and of cell viability suggests that other mechanisms are involved between these two key events or that the 24-hour exposure timepoint is not the most relevant.
Several measurements of KE2 are possible: the decrease in ATP production could be an alternative endpoint to the decrease in mitochondrial respiration. Data on the resulting decrease in ATP content was available and was envisioned as a measurement of a downstream key event of mitochondrial respiration. However, decrease in mitochondrial respiration and in ATP content did not overlap in terms of effective concentration levels.
The lack of overlap in effective concentrations between decreases in mitochondrial respiration and ATP content or cell viability may be due to the ability of cells to switch from oxidative phosphorylation to glycolysis for energy production in the presence of glucose, compensating for mitochondrial inhibition. Assays using galactose as a substrate avoid this compensatory pathway. Nevertheless, dose-response data available in the literature had been mostly obtained in assays using glucose as a substrate rather than galactose. To enhance qAOP and lower KER uncertainty, more data in galactose conditions is needed to quantify the KERs using data obtained in LUHMES cells. Fortunately, the PANDORA project (OC/EFSA/PREV/2023/0, Environmental Neurotoxicants – Advancing Understanding on the Impact of Chemical Exposure on Brain Health and Disease, LOT 3) is currently producing such data.
Endpoints measured in the same experimental setup allow for comparisons of effective concentrations along the AOP. Complex I inhibition was measured in permeabilized cells, whereas the other endpoints that were quantitatively assessed were measured in intact cells. Intracellular exposure concentrations are therefore likely different and dependent on toxicokinetics. Chemical agnosticity of the KER between complex I inhibition and the decrease in mitochondrial respiration cannot be expected. The available data showed similar effective concentrations, but since the concentration levels in both assays may not be directly comparable due to differences in toxicokinetics, lack of overlap would not suggest a missing intermediate key event. Without intracellular concentration data, the comparison of effective concentrations in dissimilar assays provides only limited quantitative understanding of the KER.
When exposure concentrations between adjacent KEs are comparable, quantitative AOP modelling would benefit from application of FAIR principles to data. Publication of raw data with metadata that could indicate which data were obtained with identical biological material and experimental conditions would help refine quantitative KERs. Data rich compounds such as rotenone sometimes showed large variations in potencies for a given endpoint.
Overall, reassessment of the available data considering the preliminary qAOP developed by Tebby et al. (2022) highlighted several limitations inherent to the data used for qAOPs, in particular comparability of exposure concentrations between the various endpoints, comparability and relevance of timepoints and exposure durations, the necessary overlap in effective concentrations between adjacent endpoints that are measured at comparable exposure concentrations and relevant timepoints, and data reproducibility. Selection of most relevant readouts and accurate characterization of the molecular initiating event for cross-validation are critical when designing in vitro experiments targeted at calibrating qAOPs.
According to the limits that were discussed, the following recommendations are made:
As cultured cells rely predominantly on glycolysis as their primary source of ATP, it is recommended to replace glucose with galactose to shift cellular energy metabolism towards mitochondrial oxidative phosphorylation and increase cellular dependence on mitochondrial respiration.
Consider a shorter exposure time of less than 24 hours for KE177 and increasing exposure duration over the 24h to identify potential effects on KE890
Consider using differentiated LUHMES cells rather than DoD2 to DoD3 to avoid the contribution of developmental pathways (e.g. neurite outgrowth) not any more active in a mature state.
Future developments of qAOP should include methods for modelling non overlapping adjacent Kes and research on the development and application of biokinetic models for in vitro data that would accurately predict the internal concentration causing the effects.
- Not endorsed

Potential applications:
- This AOP has been developed in order to evaluate the biological plausibility that the adverse outcome i.e. parkinsonian motor deficits, is linked to a MIE that can be triggered by chemical substances i.e. pesticides and chemicals in general. The relevance of the AOP has been documented by tools compounds known to trigger the described AOP. By means of using a human health outcome that has been shown in epidemiological studies to be association with pesticide exposure, the authors intend to draw attention on this AO in the process of hazard identification. This AOP can be used to support the biological plausibility of this association during the process of evaluation and integration of the epidemiological studies into the risk assessment. It is biologically plausible that a substance triggering the pathway, can be associated with the AO and ultimately with the human health outcome, pending the MoA analysis.
- In addition, this AOP can be used to support identification of data gaps that should be explored when a chemical substance is affecting the pathway. Moreover, the AOP provides a scaffold for recommendations on the most adequate study design to investigate the apical endpoints. It is important to note that, although the AO is defined in this AOP as parkinsonian motor deficits, degeneration of DA neurons is already per se an adverse outcome even in situations where it is not leading to parkinsonian motor deficits, and this should be taken into consideration for the regulatory applications of this AOP.
- The MIE and KEs identified in this AOP could serve as a basis for assays development that could contribute to an AOP informed-IATA construction which can be applied for different purposes such as: screening and prioritization of chemicals for further testing, hazard characterization or even risk assessment when combined with exposure and ADME information.
-
This AOP can be used for neurotoxicity assessment, since it is plausible that a compound that binds to the mitochondrial complex I may eventually lead to Parkinsonian motor deficits.
-
The regulatory applicability of this AOP would be to use experimental findings in model systems representing the MIE and KEs as indicators/alerts for the AO. Risk assessment may be possible if bioavailability at the target cells can be estimated, the toxic concentrations in vitro can be extrapolated to in vivo and exposure scenarios can be simulated.
-
This AOP can be applied for chemicals that have structural similarities to rotenone or MPTP. However, this AOP may not at the moment be used for chemicals that do not resemble rotenone or MPTP. It is however expected that compounds acting on the same MIE, but belonging to different chemical classes and those that are structurally different, will be tested in the near future in order to substantiate a broader specificity for this AOP. However, it remains evident that chemicals affecting the MIE are potential risk factors for this AO.

References:
Alimohammadi Mahshid, Birthe Meyburg, Anna-Katharina Ückert, Anna-Katharina Holzer, Marcel Leist, 2023. EFSA Pilot Project on New Approach Methodologies (NAMs) for Tebufenpyrad Risk Assessment. Part 2. Hazard characterisation and identification of the Reference Point. EFSA supporting publication 2023:EN-7794. 56 pp. doi:10.2903/sp.efsa.2023.EN-7794
Abdelsalam RM, Safar MM J Neurochem. Neuroprotective effects of vildagliptin in rat rotenone Parkinson's disease model: role of RAGE-NFκB and Nrf2-antioxidant signaling pathways. 2015 Jun;133(5):700-7. doi: 10.1111/jnc.13087. Epub 2015 Mar 26.
Aguilar JS, Kostrzewa RM. Neurotoxin mechanisms and processes relevant to parkinson’s disease: un update. Neurotox Res. DOI 10.1007/s12640-015-9519-y.
Alvarez-Fischer D, Guerreiro S, Hunot S, Saurini F, Marien M, Sokoloff P, Hirsch EC, Hartmann A, Michel PP. Modelling Parkinson-like neurodegeneration via osmotic minipump delivery of MPTP and probenecid. J Neurochem. 2008 Nov;107(3):701-11. doi: 10.1111/j.1471-4159.2008.05651.x. Epub 2008 Sep 16.
Arnold, B., et al. (2011). "Integrating Multiple Aspects of Mitochondrial Dynamics in Neurons: Age-Related Differences and Dynamic Changes in a Chronic Rotenone Model." Neurobiology of Disease 41(1): 189-200.
Barbeito AG, Mesci P, Boillee S. 2010. Motor neuron-immune interactions: the vicious circle of ALS. J Neural Transm 117(8): 981-1000.
Balmaceda V, Komlódi T, Szibor M, Gnaiger E, Moore AL, Fernandez-Vizarra E, Viscomi C. The striking differences in the bioenergetics of brain and liver mitochondria are enhanced in mitochondrial disease. Biochim Biophys Acta Mol Basis Dis. 2024 Mar;1870(3):167033. doi: 10.1016/j.bbadis.2024.167033. Epub 2024 Jan 26. PMID: 38280294.
Barrientos A., and Moraes C.T. (1999) Titrating the Effects of Mitochondrial Complex I Impairment in the Cell Physiology. Vol. 274, No. 23, pp. 16188–16197.
Bernheimer H, Birkmayer W, Hornykiewicz O, Jellinger K, Seitelberger F. Brain dopamine and the syndromes of Parkinson and Huntington. Clinical, morphological and neurochemical correlations. J Neurol Sci. 1973 Dec;20(4):415-55
Betarbet R, Sherer TB, MacKenzie G, Garcia-Osuna M, Panov AV, Greenamyre JT. 2000. Chronic systemic pesticide exposure reproduces features of Parkinson’s disease. Nat Neurosci. 3:1301–6
Betarbet R, Canet-Aviles RM, Sherer TB, Mastroberardino PG,Mc Lendon C, Kim JH, Lund S, Na HM, taylor G, Bence NF, kopito R, seo BB, Yagi T, Yagi A, Klinfelter G, Cookson MR, Greenmyre JT. 2006. Intersecting pathways to neurodegeneration in Parkinson’s disease: effects of the pesticide rotenone on DJ-1, α-synuclein, and the ubiquitin-proteasome system. Neurobiology disease. (22) 404-20.
Bezard E, Dovero S, Prunier C, Ravenscroft P, Chalon S, Guilloteau D, Crossman AR, Bioulac B, Brotchie JM, Gross CE (2001) Relationship between the appearance of symptoms and the level of nigrostriatal degeneration in a progressive 1-methyl-4-phenyl-1,2,3,6-tetrahydropyridine-lesioned macaque model of Parkinson's disease. J Neurosci. 21(17):6853-61.
Blasko I, Stampfer-Kountchev M, Robatscher P, Veerhuis R, Eikelenboom P, Grubeck-Loebenstein B. 2004. How chronic inflammation can affect the brain and support the development of Alzheimer's disease in old age: the role of microglia and astrocytes. Aging cell 3(4): 169-176.
Blesa J, Pifl C, Sánchez-González MA, Juri C, García-Cabezas MA, Adánez R, Iglesias E, Collantes M, Peñuelas I, Sánchez-Hernández JJ, Rodríguez-Oroz MC, Avendaño C, Hornykiewicz O, Cavada C, Obeso JA (2012) The nigrostriatal system in the presymptomatic and symptomatic stages in the MPTP monkey model: a PET, histological and biochemical study. Neurobiol Dis. 48(1):79-91.